Organism: Homo sapiens
EC: 3.5.1.98
Location: Nucleus; Cytoplasm
General function: Involved in histone deacetylase activity
Specific function: Responsible for the deacetylation of lysine residues on the N-terminal part of the core histones (H2A, H2B, H3 and H4). Histone deacetylation gives a tag for epigenetic repression and plays an important role in transcriptional regulation, cell cycle progression and developmental events. Histone deacetylases act via the formation of large multiprotein complexes. Involved in muscle maturation by repressing transcription of myocyte enhancer MEF2C. During muscle differentiation, it shuttles into the cytoplasm, allowing the expression of myocyte enhancer factors
Domains: Hist_deacetyl (PF00850)

Associated metabolites:
Butyric acid (PMID 17258775)

Gene Ontology:
Component: protein complex; histone deacetylase complex; chromatin remodeling complex; macromolecular complex
Function: catalytic activity; hydrolase activity, acting on carbon-nitrogen (but not peptide) bonds, in linear amides; histone deacetylase activity; hydrolase activity, acting on carbon-nitrogen (but not peptide) bonds; hydrolase activity
Process: cellular process; cellular component organization at cellular level; organelle organization; chromosome organization; chromatin organization; chromatin modification

References:
PMID 15489334, PMID 19608861, PMID 19413330, PMID 16625196, PMID 12168954, PMID 9628581, PMID 20188095, PMID 10220385, PMID 11509672, PMID 17373667, PMID 19666599, PMID 9610721, PMID 10898795, PMID 11018260, PMID 11081517, PMID 11114197, PMID 12354939

Protein: Histone deacetylase 5 (gene HDAC5, UniProt Q9UQL6, HMDBP09109, locus 17q21); also called Antigen NY-CO-9, HD5